Drug: Olmesartan medoxomil, amlodipine besylate and hydrochlorothiazide
KEGG drug D10288
Also called: Tribenzor (TN)

[Properties]
* Component: Olmesartan medoxomil, Amlodipine besilate, Hydrochlorothiazide

[Efficacy]
* Antihypertensive

[Diseases]
* Hypertension

[Class]
* Cardiovascular agent
* DG01925  Renin-angiotensin system inhibitor
* DG03231  Antihypertensive

[Products]
* OLMESARTAN MEDOXOMIL / AMLODIPINE BESYLATE / HYDROCHLOROTHIAZIDE (Bryant Ranch Prepack), OLMESARTAN MEDOXOMIL / AMLODIPINE BESYLATE / HYDROCHLOROTHIAZIDE (Bryant Ranch Prepack), OLMESARTAN MEDOXOMIL / AMLODIPINE BESYLATE / HYDROCHLOROTHIAZIDE (Bryant Ranch Prepack), OLMESARTAN MEDOXOMIL / AMLODIPINE BESYLATE / HYDROCHLOROTHIAZIDE (Bryant Ranch Prepack), OLMESARTAN MEDOXOMIL / AMLODIPINE BESYLATE / HYDROCHLOROTHIAZIDE (Bryant Ranch Prepack), OLMESARTAN MEDOXOMIL / AMLODIPINE BESYLATE / HYDROCHLOROTHIAZIDE (Bryant Ranch Prepack), OLMESARTAN MEDOXOMIL / AMLODIPINE BESYLATE / HYDROCHLOROTHIAZIDE (Bryant Ranch Prepack), OLMESARTAN MEDOXOMIL / AMLODIPINE BESYLATE / HYDROCHLOROTHIAZIDE (Endo USA), OLMESARTAN MEDOXOMIL AMLODIPINE AND HYDROCHLOROTHIAZIDE (Macleods Pharmaceuticals Limited), OLMESARTAN MEDOXOMIL AND AMLODIPINE BESYLATE AND HYDROCHLOROTHIAZIDE (Slate Run Pharmaceuticals), OLMESARTAN MEDOXOMIL, AMLODIPINE AND HYDROCHLOROTHIAZIDE (Teva Pharmaceuticals USA), OLMESARTAN MEDOXOMIL, AMLODIPINE AND HYDROCHLOROTHIAZIDE 20/5/12.5 MG (Torrent Pharmaceuticals Limited)

[Classification]
* Anatomical Therapeutic Chemical (ATC) classification > C CARDIOVASCULAR SYSTEM > C09 AGENTS ACTING ON THE RENIN-ANGIOTENSIN SYSTEM > C09D ANGIOTENSIN II RECEPTOR BLOCKERS (ARBs), COMBINATIONS > C09DX Angiotensin II receptor blockers (ARBs), other combinations > C09DX03 Olmesartan medoxomil, amlodipine and hydrochlorothiazide
* USP drug classification > Cardiovascular Agents > Cardiovascular Agents, Combinations > Amlodipine Besylate/ Hydrochlorothiazide/ Olmesartan Medoxomil
* Drug groups > Cardiovascular agent > DG01925  Renin-angiotensin system inhibitor
* Drug groups > Cardiovascular agent > DG03231  Antihypertensive
* Drug classes > Cardiovascular agent > DG03231  Antihypertensive

[Comment]
* Treatment of hypertension
* ATC code: C09DX03
* Product: D10288<US>

[Cross-references]
* PubChem: 163312319
